plce1 (ZFIN:ZDB-GENE-061212-4)
GO-CAM causal activity model. Organism: Danio rerio.

Annotated activities:
- plce1 acts causally upstream of or within glomerular basement membrane development [PMID 17086182]
- plce1 acts causally upstream of or within glomerulus development [PMID 17086182]